The Biomimetic Potassium Ion-selective Nanopore (K+ NP) Family (TC 1.D.187)

Transporter Classification Database family. Class 1: Channels/Pores; subclass 1.D: Non-Ribosomally Synthesized Channels.

The Biomimetic Potassium Ion-selective Nanopore (K+ NP) Family Reproducing the ion selectivity displayed by biological ion channels in artificial nanopore systems has been achieved. Acar et al. 2019 reported a strategy to design solid-state nanopores that selectively transport potassium ions and show negligible conductance for sodium ions. The nanopores contain walls decorated with 4'-aminobenzo-18-crown-6 ether and single-stranded DNA (ssDNA) molecules located at one pore entrance. The ionic selectivity stems from facilitated transport of potassium ions in the pore region containing the crown ether, while the highly charged ssDNA plays the role of a cation filter. Achieving potassium selectivity in solid-state nanopores opens up avenues toward advanced separation processes, more efficient biosensing technologies, and novel biomimetic nanopore systems (Acar et al. 2019).